Ramification of IFN signaling pathways leading to immunostimulatory and immunosuppressive regulation of macrophage polarization
Macrophage Polarization in Virus-Host Interactions. Yongming Sang, et al. J Clin Cell Immunol. 2015 Apr;6(2):311. PMC4512304, F2

Ramification of IFN signaling pathways leading to immunostimulatory and immunosuppressive regulation of macrophage polarization. Viral infection of tissue-resident macrophages or nearby cells leads to production of type I and type III IFNs, which are perceived by distinct membrane-bound receptor complexes but stimulate similar signaling pathways in the infected or other proximal macrophages. In addition to the canonical signaling pathway through STAT1/STAT2/IRF9 (also known as the ISGF3) binding to IFN-stimulated response elements (ISREs) in gene promoters, leading to induction of a large number of IFN-stimulated genes (ISGs) and pro-inflammatory responses, both types of IFNs, in particular manifested using type I IFNs, also signal through STAT1 homodimers, which are more commonly associated with the IFNγ-mediated signaling pathway for classical activation (M1) macrophages. Other STAT heterodimers and homodimers (including STAT3-6) may also be activated but lead to production of anti-inflammatory and immunosuppressive IL-10 and IL-1Ra. Other STAT-independent signaling pathways including MAPK- and PI3K-pathways also may be activated, thereby exerting diverse effects in macrophages as well as other immune cells (such effects on T cell, in particular Treg cell ratio), which critically regulate the outcomes of virus-host interaction through, at least in part, the modulation of macrophage polarization [,].

Possible Homo sapiens genes, matched automatically to the figure's text: IFNAR1, IFNAR2, JAK1, TYK2, IRF9, AKT1, IRF1, CXCL9, MX1
Possible Mus musculus genes, matched automatically to the figure's text: Ifnar1, Ifnar2, Jak1, Tyk2, Irf9, Stat1, Akt1, Irf1, Cxcl9, Mx1, Ce2
